Organism: Homo sapiens
Source: UniProt family, family

Members (9):
SLC24A1, SLC24A2, SLC24A3, SLC24A4, SLC24A5, SLC8A1, SLC8A2, SLC8A3, SLC8B1

Category: Ca(2+):cation antiporter (CaCA) (TC 2.A.19)